Relations of Homo sapiens PPM1D in HumanCyc, through Pathway Commons
These relations were computed from reaction records, so a cited paper may support only one of the underlying steps.

PPM1D catalyses a step that precedes the step catalysed by GALNT1 [PMID 7592619, 8690719]; GALNT10; GALNT11; GALNT12; GALNT13; GALNT14; GALNT15; GALNT16; GALNT17; GALNT18; GALNT2; GALNT3; GALNT4; GALNT5; GALNT6; GALNT7; GALNT8; GALNT9; GALNTL6; OGT [PMID 2137449]; SELENOO [PMID 30270044].